RHEA:87431: erythromycin A + GTP = erythromycin A 2'-O-phosphate + GDP + H(+)

Left side:
- erythromycin A [erythromycin A(1+)]: CHEBI:64268; formula C37H68NO13, charge 1; SMILES CC[C@H]1OC(=O)[C@H](C)[C@@H](O[C@H]2C[C@@](C)(OC)[C@@H](O)[C@H](C)O2)[C@H](C)[C@@H](O[C@@H]2O[C@H](C)C[C@H]([NH+](C)C)[C@H]2O)[C@](C)(O)C[C@@H](C)C(=O)[C@H](C)[C@@H](O)[C@]1(C)O
- GTP [GTP(4−)]: CHEBI:37565; formula C10H12N5O14P3, charge -4; SMILES Nc1nc2c(ncn2[C@@H]2O[C@H](COP(=O)([O-])OP(=O)([O-])OP(=O)([O-])[O-])[C@@H](O)[C@H]2O)c(=O)[nH]1
Right side:
- erythromycin A 2'-O-phosphate [erythromycin A 2'-O-phosphate(1-)]: CHEBI:747764; formula C37H67NO16P, charge -1
- GDP [GDP(3−)]: CHEBI:58189; formula C10H12N5O11P2, charge -3; SMILES Nc1nc2c(ncn2[C@@H]2O[C@H](COP(=O)([O-])OP(=O)([O-])[O-])[C@@H](O)[C@H]2O)c(=O)[nH]1
- H(+) [hydron]: CHEBI:15378; formula H, charge 1; SMILES [H+]
Status: approved, chemically balanced.

Enzymes curated in Swiss-Prot (6 proteins, 6 organisms):
- Acinetobacter baumannii: mphE, Macrolide 2'-phosphotransferase V protein MphE (A5Y459; experimental; PMID:39255460)
- Bacillus subtilis (strain 168): mphK, Macrolide 2'-phosphotransferase XI protein MphK (P42242; experimental; PMID:29317655)
- Escherichia coli: mphA, Macrolide 2'-phosphotransferase I protein MphA (Q47396; experimental; PMID:20231391)
- Escherichia coli O83:H1 (strain NRG 857C / AIEC): mphB, Macrolide 2'-phosphotransferase II protein MphB (A0A0H3EUF3; experimental; PMID:29317655)
- Paenibacillus sp. (strain LC231): mphI, Macrolide 2'-phosphotransferase IX protein MphI (C0HMN2; experimental; PMID:29317655)
- Brevibacillus brevis (strain ATCC 35690 / Vm4): mphJ, Macrolide 2'-phosphotransferase X protein MphJ (A0A291R8R8; curator inference; PMID:29259290)

Literature: PMID:20231391, PMID:29317655
